RFC (Replication Factor C)
Signalling relations curated in SPIKE. Organism: Homo sapiens.
The elongation of primed DNA templates by DNA polymerase delta and epsilon requires the action of the accessory proteins, proliferating cell nuclear antigen (PCNA) and replication factor C (RFC). RFC, also called activator 1, is a protein complex consisting of five distinct subunits of 145, 40, 38, 37, and 36.5 kD. 

Complex with members: RFC1, RFC2, RFC3, RFC4, RFC5
Upstream: CycB-Cdc2 inhibits (-) RFC by phosphorylation, acting on RFC1 [Munshi 2003, PMID 12947101]
Downstream: RFC activates (+) PCNA by physical interaction [Yao 2003, PMID 14530260]
Downstream: RFC activates (+) DNA Polymerase delta tetramer by physical interaction, acting on POLD4 [Overmeer 2010, PMID 20713449]